Voriconazole
Electrophorus electricus, Comparative Toxicogenomics Database, MeSH D065819

Voriconazole results in decreased activity of protein:
- ACHE (PMID 31478295)
